Organism: Mus musculus
Source: CORUM
Cell line: Hearts from E12.5 mouse embryos and adult mice
Purification: coimmunoprecipitation
Reference: PMID 26952936

Subunits (3):
- Dnmt3a (DNA methyltransferase 3A): DNA (cytosine-5)-methyltransferase 3A
- Smarca4 (SWI/SNF related, matrix associated, actin dependent regulator of chromatin, subfamily a, member 4): Transcription activator BRG1
- Ehmt2 (euchromatic histone lysine N-methyltransferase 2): Histone-lysine N-methyltransferase EHMT2

Complex: Smarca4-Ehmt2-Dnmt3a complex, stress induced by TAC (transverse aortic constriction)
Once activated, Brg1 (Smarca4) recruits G9a (Ehmt2) and then Dnmt3 to sequentiallyassemble repressive chromatin--marked by H3K9 and CpG methylation--on a key molecular motor gene (Myh6), thereby silencing Myh6 and impairing cardiac contraction.
Synonyms: Brg1-G9a-Dnmt3a complex, stress induced by TAC (transverse aortic constriction)
Functions: gene silencing; histone H3-K9 methylation; hypermethylation of CpG island; negative regulation of heart contraction
Disease: In mice, pathological stress activates cardiomyocytes to express Brg1 (nucleosome-remodeling factor), G9a/Glp (histone methyltransferase), and Dnmt3 (DNA methyltransferase). Stress-induced Dnmt3a is essential for CpG methylation, Myh6 repression, and cardiac hypertrophy.
